A biochemical reaction

Equation:
L-Isoleucine + 2-Oxoglutarate <=> (S)-3-Methyl-2-oxopentanoic acid + L-Glutamate

Compounds:
* L-Glutamate (C00025, C5H9NO4)
* 2-Oxoglutarate (C00026, C5H6O5)
* L-Isoleucine (C00407, C6H13NO2)
* (S)-3-Methyl-2-oxopentanoic acid (C00671, C6H10O3)

Substrate-product pairs:
* L-Glutamate / 2-Oxoglutarate (RC00006)
* L-Isoleucine / (S)-3-Methyl-2-oxopentanoic acid (RC00036)

Pathways:
* Valine, leucine and isoleucine degradation (map00280)
* Valine, leucine and isoleucine biosynthesis (map00290)
* Glucosinolate biosynthesis (map00966)
* Metabolic pathways (map01100)
* Biosynthesis of secondary metabolites (map01110)
* 2-Oxocarboxylic acid metabolism (map01210)
* Biosynthesis of amino acids (map01230)

Modules:
* Valine/isoleucine biosynthesis, pyruvate => valine / 2-oxobutanoate => isoleucine (M00019)
* Isoleucine biosynthesis, threonine => 2-oxobutanoate => isoleucine (M00570)

Name of this reaction: L-isoleucine:2-oxoglutarate aminotransferase
KEGG reaction R02199

Enzymes:
* branched-chain-amino-acid transaminase (EC 2.6.1.42)

Orthologs:
* branched-chain amino acid aminotransferase (ilvE, K00826): human BCAT1, BCAT2; budding yeast BAT1, BAT2; Arabidopsis BCAT-1, BCAT-2, BCAT7, AT1G50110, BCAT3, ATBCAT-5; E. coli ilvE

Cross-references:
* RHEA: 24804
